L-fucose degradation in Escherichia coli (strain UTI89 / UPEC)

Class: Carbohydrate degradation

Sub-pathway: L-lactaldehyde and glycerone phosphate from L-fucose
Step 1 of 3: L-fucose isomerase, gene fucI (UTI89_C3174), UniProt Q1R7N8, EC 5.3.1.25
  L-fucose = L-fuculose [RHEA:17233]
  Cofactors: Mn(2+)
  Location: Cytoplasm
  Evidence for the pathway: by sequence model
